# TRIM11 (tripartite motif containing 11)

Organism: Homo sapiens
Source: CollecTRI2
Regulator class: candidate transcription cofactor
Content: signed links from curated resources and from text mining of abstracts (ExTRI2); counts in brackets are statements of an increase or a decrease

Activated targets (16):
- ABCC9 (ATP binding cassette subfamily C member 9): ExTRI2; PMID 32382014
- AKT1 (AKT serine/threonine kinase 1): ExTRI2 (3 up, 2 down); PMID 31719797, 27329103, 37752515, 33099959, 28244856
- ANKRD1 (ankyrin repeat domain 1): ExTRI2; PMID 33613102
- CASP3 (caspase 3): ExTRI2; PMID 34694031
- CCN2 (cellular communication network factor 2): ExTRI2; PMID 33613102
- CCND1 (cyclin D1): ExTRI2 (2 up, 0 down); PMID 27329103, 33658804, 31786079
- CTNNB1 (catenin beta 1): ExTRI2 (4 up, 0 down); PMID 31786079, 32382014, 33658804
- DBH (dopamine beta-hydroxylase): ExTRI2 (2 up, 0 down); PMID 18275850
- EGFR (epidermal growth factor receptor): ExTRI2 (2 up, 0 down); PMID 23178488, 33099959
- HBEGF (heparin binding EGF like growth factor): ExTRI2; PMID 23178488
- HSF1 (heat shock transcription factor 1): ExTRI2; PMID 30563406
- MAPK1 (mitogen-activated protein kinase 1): ExTRI2; PMID 27329103
- MYC (MYC proto-oncogene, bHLH transcription factor): ExTRI2; PMID 31786079
- PPP3CA (protein phosphatase 3 catalytic subunit alpha): ExTRI2; PMID 33613102
- PRKAA1 (protein kinase AMP-activated catalytic subunit alpha 1): ExTRI2; PMID 37604203
- RIPK3 (receptor interacting serine/threonine kinase 3): ExTRI2; PMID 31961824

Repressed targets (11):
- IFNB1 (interferon beta 1): ExTRI2 (0 up, 7 down); PMID 23675467
- CPEB3 (cytoplasmic polyadenylation element binding protein 3): ExTRI2; PMID 33099959
- MAPT (microtubule associated protein tau): ExTRI2; PMID 37499037
- PHOX2B (paired like homeobox 2B): ExTRI2; PMID 22307522
- AXIN1 (axin 1): ExTRI2 (0 up, 2 down); PMID 35237324
- PHLPP1 (PH domain and leucine rich repeat protein phosphatase 1): ExTRI2 (0 up, 3 down); PMID 38053376, 31719797, 37752515
- TP53 (tumor protein p53): ExTRI2 (0 up, 4 down); PMID 29190611, 30816511
- AIM2 (absent in melanoma 2): ExTRI2 (0 up, 2 down); PMID 27498865
- KDM5C (lysine demethylase 5C): ExTRI2; PMID 36192394
- TBK1 (TANK binding kinase 1): ExTRI2; PMID 23675467
- BAX (BCL2 associated X, apoptosis regulator): ExTRI2 (1 up, 1 down); PMID 28781653, 34694031, 30816511

Targets with no sign in the literature, given a positive sign by the database's default rules (13):
- BCL2 (BCL2 apoptosis regulator): ExTRI2; PMID 28781653
- CDH1 (cadherin 1): ExTRI2; PMID 27329103
- DUSP6 (dual specificity phosphatase 6): ExTRI2; PMID 33970779
- ESR1 (estrogen receptor 1): ExTRI2; PMID 32599554
- MCAM (melanoma cell adhesion molecule): ExTRI2; PMID 36192394
- MED15 (mediator complex subunit 15): ExTRI2; PMID 16904669
- MMP2 (matrix metallopeptidase 2): ExTRI2; PMID 27329103, 28781653
- MMP9 (matrix metallopeptidase 9): ExTRI2; PMID 27329103, 28781653
- PCNA (proliferating cell nuclear antigen): ExTRI2; PMID 27329103
- SNAI1 (snail family transcriptional repressor 1): ExTRI2; PMID 27329103
- TWIST1 (twist family bHLH transcription factor 1): ExTRI2; PMID 27329103
- USP14 (ubiquitin specific peptidase 14): ExTRI2; PMID 29581427
- VEGFA (vascular endothelial growth factor A): ExTRI2; PMID 27329103
